sucrose-2-(2-methyl)butyryl-4-(2-methyl)butyryl-3-(5-methyl)hexanoate (cpd33765) in ModelSEED biochemistry

formula C29H50O14, charge 0, mass 622.706; SMILES CCC(C)C(=O)O[C@H]1[C@@H](O[C@]2(CO)O[C@H](CO)[C@@H](O)[C@@H]2O)O[C@H](CO)[C@@H](OC(=O)C(C)CC)[C@@H]1OC(=O)CCCC(C)C; InChIKey IRJFQJLMGAGGGE-TYYSRRQDSA-N

Synonyms: 2,4-di(2-methyl)butanoyl-3-(5-methyl)hexanoyl-sucrose

MetaCyc CPD-20295

Consumed in:
- Isobutyryl-CoA + sucrose-2-(2-methyl)butyryl-4-(2-methyl)butyryl-3-(5-methyl)hexanoate <=> CoA + sucrose-2-(2-methyl)butyryl-4-(2-methyl)butyryl-3-(4-methyl)hexanoyl-6-isobutyrate (rxn58591)
- 2-Methylbutyryl-CoA + sucrose-2-(2-methyl)butyryl-4-(2-methyl)butyryl-3-(5-methyl)hexanoate <=> CoA + sucrose-2-(2-methyl)butyryl-4-(2-methyl)butyryl-3-(5-methyl)hexanoyl-6-(2-methyl)butyrate (rxn59768)